dolichyl monophosphate biosynthetic process (GO:0043048)
Organism: Schizosaccharomyces pombe
Type: Gene Ontology causal activity model

Activities in causal order:
1. ditrans,polycis-polyprenyl diphosphate synthase [(2E,6E)-farnesyl diphosphate specific] activity, enabled by rer2 [PMID 25066056]
   2-trans,6-trans-farnesyl diphosphate(3-) (located in cytosol) + isopentenyl diphosphate(3-) => ditrans,polycis-polyprenyl diphosphate (located in cytoplasmic side of endoplasmic reticulum membrane)
   occurs in: cytoplasmic side of endoplasmic reticulum membrane [GO_REF:0000051]
   part of: dolichyl monophosphate biosynthetic process [PMID 25066056]

2. ditrans,polycis-polyprenyl diphosphate synthase [(2E,6E)-farnesyl diphosphate specific] activity, enabled by nus1 [GO_REF:0000033, PMID 25066056]
   occurs in: cytoplasmic side of endoplasmic reticulum membrane [GO_REF:0000111]
   output: ditrans,polycis-polyprenyl diphosphate (located in cytoplasmic side of endoplasmic reticulum membrane) [GO_REF:0000033, PMID 25066056]
   part of: dolichyl monophosphate biosynthetic process [PMID 25066056]

3. polyprenal reductase activity, enabled by dfg10 [GO_REF:0000024]
   ditrans,polycis-polyprenyl diphosphate (located in cytoplasmic side of endoplasmic reticulum membrane) => dolichol (located in cytoplasmic side of endoplasmic reticulum membrane) [GO_REF:0000024, GO_REF:0000051]
   occurs in: endoplasmic reticulum membrane [GO_REF:0000051]
   part of: dolichyl monophosphate biosynthetic process [GO_REF:0000024, GO_REF:0000033]
   provides input for step 4 (sec59 dolichol kinase activity) [GO_REF:0000024]

4. dolichol kinase activity, enabled by sec59 [GO_REF:0000033]
   dolichol (located in cytoplasmic side of endoplasmic reticulum membrane) => dolichyl phosphate(2-) (located in cytoplasmic side of endoplasmic reticulum membrane) [GO_REF:0000033]
   occurs in: endoplasmic reticulum membrane [GO_REF:0000033]
   part of: dolichyl monophosphate biosynthetic process [GO_REF:0000033]

Gene products: dfg10, nus1, rer2, sec59